RHEA:73443: gardenin B + 2-oxoglutarate + O2 = nevadensin + formaldehyde + succinate + CO2 + H(+)

Left side:
- gardenin B: CHEBI:79628; formula C19H18O7, charge 0; SMILES COc1ccc(-c2cc(=O)c3c(O)c(OC)c(OC)c(OC)c3o2)cc1
- 2-oxoglutarate [2-oxoglutarate(2−)]: CHEBI:16810; formula C5H4O5, charge -2; SMILES O=C([O-])CCC(=O)C(=O)[O-]
- O2 [dioxygen]: CHEBI:15379; formula O2, charge 0; SMILES O=O
Right side:
- nevadensin [nevadensin-7-olate]: CHEBI:192756; formula C18H15O7, charge -1; SMILES COc1ccc(-c2cc(=O)c3c(O)c(OC)c([O-])c(OC)c3o2)cc1
- formaldehyde: CHEBI:16842; formula CH2O, charge 0; SMILES C=O
- succinate [succinate(2−)]: CHEBI:30031; formula C4H4O4, charge -2; SMILES O=C([O-])CCC(=O)[O-]
- CO2 [carbon dioxide]: CHEBI:16526; formula CO2, charge 0; SMILES O=C=O
- H(+) [hydron]: CHEBI:15378; formula H, charge 1; SMILES [H+]
Reaction SMILES (left to right): COC1=CC=C(C2=CC(=O)C3=C(O2)C(OC)=C(OC)C(OC)=C3O)C=C1.O=C([O-])CCC(=O)C(=O)[O-].O=O>>COC1=CC=C(C2=CC(=O)C3=C(O2)C(OC)=C([O-])C(OC)=C3O)C=C1.[H]C([H])=O.O=C([O-])CCC(=O)[O-].O=C=O.[H+]
Status: approved, chemically balanced.
Cross-references: MetaCyc RXN-14655

Enzymes curated in Swiss-Prot (1 proteins, 1 organisms):
- Ocimum basilicum (Sweet basil): F7ODM1, Oxoglutarate-dependent flavonoid 7-O-demethylase 1 (A0A0B6CGH9; physiological direction left-to-right; experimental; PMID:25378691)

Literature: PMID:25378691, PMID:23184958
